Organism: Prochlorococcus marinus (strain MIT 9515)

Member: Phosphomethylpyrimidine synthase, gene thiC (P9515_17991), UniProt A2BYZ5, EC 4.1.99.17
  5-amino-1-(5-phospho-beta-D-ribosyl)imidazole + S-adenosyl-L-methionine = 4-amino-2-methyl-5-(phosphooxymethyl)pyrimidine + CO + 5'-deoxyadenosine + formate + L-methionine + 3 H(+) [RHEA:24840]
  Cofactors: [4Fe-4S] cluster
  Function: Catalyzes the synthesis of the hydroxymethylpyrimidine phosphate (HMP-P) moiety of thiamine from aminoimidazole ribotide (AIR) in a radical S-adenosyl-L-methionine (SAM)-dependent reaction.
  Evidence for the pathway: by sequence model
Member: Thiazole synthase, gene thiG (P9515_18541), UniProt A2BZ50, EC 2.8.1.10
  [ThiS sulfur-carrier protein]-C-terminal-Gly-aminoethanethioate + 2-iminoacetate + 1-deoxy-D-xylulose 5-phosphate = [ThiS sulfur-carrier protein]-C-terminal Gly-Gly + 2-[(2R,5Z)-2-carboxy-4-methylthiazol-5(2H)-ylidene]ethyl phosphate + 2 H2O + H(+) [RHEA:26297]
  Location: Cytoplasm
  Evidence for the pathway: by sequence model

Pathway: thiamine diphosphate biosynthesis (cofactor biosynthesis) in Prochlorococcus marinus (strain MIT 9515).
